MetaCyc pathway: L-leucine biosynthesis

6 reactions in ModelSEED biochemistry, ordered through shared intermediates.

1. rxn00806 | L-Leucine:2-oxoglutarate aminotransferase | 2-Oxoglutarate + L-Leucine <=> L-Glutamate + 4MOP | EC 2.6.1.42, 2.6.1.6, 2.6.1.67; dG'0 -0.4 +/- 0.1 kcal/mol (openTECR)
2. rxn00902 | acetyl-CoA:3-methyl-2-oxobutanoate C-acetyltransferase (thioester-hydrolysing, carboxymethyl-forming) | CoA + H+ + 2-Isopropylmalate <=> H2O + Acetyl-CoA + 3-Methyl-2-oxobutanoate | EC 2.3.3.13, 4.1.3.12; dG'0 8.1 +/- 0.4 kcal/mol (eQuilibrator)
3. rxn02789 | 2-Isopropylmalate hydro-lyase | 2-Isopropylmalate <=> H2O + 2-Isopropylmaleate | EC 4.2.1.33; dG'0 1.6 +/- 0.5 kcal/mol (eQuilibrator)
4. rxn02811 | 3-Isopropylmalate hydro-lyase | 3-Isopropylmalate <=> H2O + 2-Isopropylmaleate | EC 4.2.1.33; dG'0 -0.2 +/- 0.5 kcal/mol (eQuilibrator)
5. rxn03062 | 3-Isopropylmalate:NAD+ oxidoreductase | NAD + 3-Isopropylmalate <=> NADH + H+ + 2-isopropyl-3-oxosuccinate | EC 1.1.1.85; dG'0 6.4 +/- 0.3 kcal/mol (eQuilibrator)
6. rxn01208 | R01652 | H+ + 2-isopropyl-3-oxosuccinate => CO2 + 4MOP | dG'0 -3.1 +/- 1.3 kcal/mol (Group contribution)

Classes: Proteinogenic Amino Acid Biosynthesis; Amino Acid Biosynthesis

Contained in: superpathway of branched chain amino acid biosynthesis